Protein: Flt3 (FMS-like tyrosine kinase 3)
Species: Mus musculus
Database: PhosphoSitePlus regulatory sites
Protein type: EC 2.7.10.1; KINASE; Kinase, protein; Membrane protein, integral; Oncoprotein; Protein kinase, TK; Protein kinase, tyrosine (receptor)
UniProt: Q00342

Modified sites with a known effect (4):
- Y592 phosphorylation: PLDNEYFyVDFRDYE | function: enzymatic activity, induced | PMID 16091740
- Y845 phosphorylation: DILSDSSyVVRGNAR | domain PK_Tyr_Ser-Thr | function: protein stabilization; enzymatic activity, induced | PMID 16091740
- Y892 phosphorylation: FSLGVNPyPGIPVDA | domain PK_Tyr_Ser-Thr | function: protein stabilization; enzymatic activity, induced | PMID 16091740
- Y922 phosphorylation: FYATEGIyFVMQSCW | domain PK_Tyr_Ser-Thr | function: protein stabilization; enzymatic activity, induced | PMID 16091740
